A KEGG ortholog group

## Pathways
* alpha-Linolenic acid metabolism (map00592)
* Biosynthesis of secondary metabolites (map01110)

The ortholog described above: GDSL lipase
KEGG ortholog K29100
Symbol: GLIP
